# CMPK1 (cytidine/uridine monophosphate kinase 1)

Organism: Homo sapiens
Source: OmniPath curated transcription factor targets

Targets, with the resources that list them (1):
- IRF3 (interferon regulatory factor 3): KEGG
